Reaction catalysed:
- L-tryptophan + S-adenosyl-L-methionine = 2-methyl-L-tryptophan + S-adenosyl-L-homocysteine + H(+)
Rhea reactions: L-tryptophan + S-adenosyl-L-methionine = 2-methyl-L-tryptophan + S-adenosyl-L-homocysteine + H(+) (RHEA:17321)
Cofactors recorded on its proteins: [4Fe-4S] cluster (1), cob(II)alamin (1)

Swiss-Prot proteins (1 in 1 organisms):
- Streptomyces laurentii: tsrM (C0JRZ9)

This is EC 2.1.1.106, tryptophan 2-C-methyltransferase.
Other names: tryptophan 2-methyltransferase
Class: Transferases (EC 2.-.-.-) > Transferring one-carbon groups (EC 2.1.-.-) > Methyltransferases (EC 2.1.1.-)
Comments:
- The enzyme, characterized from the bacterium Streptomyces laurentii, is involved in thiostrepton biosynthesis.
- It is a radical SAM enzyme that contains a [4Fe-4S] center and a methylcob(III)alamin cofactor.
- It has an exceptional reaction mechanism as the S-adenosyl-L-methionine (SAM) is not bound to the [4Fe-4S] center and does not produce a 5'-deoxyadenosyl radical but instead is believed to be involved in binding of the L-tryptophan substrate.
- After transfer of the methyl group from methylcob(III)alaminIn a methyl transfer from SAM to the generated cob(I)alamin takes place, preparing the enzyme for the next catalytic cycle.
- The original methyl group configuration is preserved.
